Caption: Mechanism of IgE-mediated upper and lower airway disease. In response to allergen exposure, dendritic cells present allergen-specific antigens to naïve T cells, which are activated and differentiate into Th2 cells. These Th2 cells produce key cytokines (IL-4, IL-13), prompting B cells to produce allergen-specific IgE. Alternatively, exposure to external stimuli such as bacteria, fungi, viruses, and particulates promotes epithelial release of IL-25, TSLP, and IL-33. These factors stimulate ILC2 cells to produce IL-5, IL-13, and to a lesser extent, IL-4, which in turn promote B cell production of IgE. Finally, superantigens, including Staphylococcal enterotoxins, can directly cross-link antigen-presenting cells with naïve T cells, bypassing the antigen presentation step, yielding polyclonal IgE. Once produced, local IgE acts on the FcεRI receptors of tissue-resident mast cells and basophils, prompting the release of histamine, leukotrienes, tryptase, and prostaglandin, which manifest as edema, vasodilation, and bronchoconstriction as part of the early response. IgE also binds to FcεRII receptors on B cells for enhanced antigen presentation. Later release of key cytokines recruits proinflammatory cells, including eosinophils and basophils, to the site of inflammation, and additionally promotes the overexpression of mucus-producing goblet cells and contributes to airway hyperresponsiveness. Crosstalk within the inflammatory pathway promotes a self-propagating cycle of chronic inflammation. The lower left side of the figure depicts the fibroblasts and mast cells within the supporting connective tissue of the nasal cavity, while the lower right side depicts the smooth muscle cell layer surrounding the lower respiratory airway. DC, dendritic cell; FcεRI, high-affinity immunoglobulin E receptor; FcεRII, low-affinity immunoglobulin E receptor; IgE, immunoglobulin E; IL, interleukin; ILC, innate lymphoid cell; PGD2, prostaglandin D2; Th2, T helper 2; TSLP, thymic stromal lymphopoietin
Paper: The Role of IgE in Upper and Lower Airway Disease: More Than Just Allergy!. Philippe Gevaert, et al. Clin Rev Allergy Immunol. 2022;62(1):200-215. PMC8818003, F1
Pathway figure: IgE in Upper and Lower Airway Disease: More Than Just Allergy!
